Condensin II complex
Organism: Caenorhabditis elegans
Complex Portal accession: CPX-1272

Involved in chromosome condensation and segregation, both in meiosis and mitosis. Specifically, plays a role in prophase chromosome condensation and organization, where the complex concentrates on chromosomes when condensation initiates at prophase, and anaphase segregation. Almost exclusively found in the nucleus where it assembles in alternating pattern with Condensin I complex (CPX-1271) along metaphase chromosomes with fully resolved sister chromatids. During meiosis, localizes within the core of meiotic sister chromatids.

Gene Ontology: meiotic chromosome segregation (GO:0045132); mitotic sister chromatid segregation (GO:0000070); condensin complex (GO:0000796)

Components:
kle-2 (Condensin-2 complex subunit kle-2, UniProt P34341)
mix-1 (Mitotic chromosome and X-chromosome-associated protein mix-1, UniProt Q09591)
smc-4 (Structural maintenance of chromosomes protein 4, UniProt Q20060)
capg-2 (UniProt Q20818)
hcp-6 (Condensin-2 complex subunit hcp-6, UniProt Q95Y84)

Evidence: physical interaction evidence used in manual assertion (ECO:0000353); intact:EBI-16425854
References: PMID 19119011, PMID 28301465